Relations between molecules in a Homo sapiens pathway from PathBank.
Pathway Commons derived these pairs by rule from the database's reactions. Any PMIDs belong to those reactions, and may not test the pair.

- ACSS2 catalyses a step that precedes the step catalysed by ACSS1.
- Each of ADH1A, HAAO catalyses a step that precedes the step catalysed by COMT.
- ALDH1B1 catalyses a step that precedes the step catalysed by ACSS1 [PMID 18196, 4065146, 4326157, 10631996, 11150295, 16788062 and 6 more]; ACSS2.
- ALDH2 catalyses a step that precedes the step catalysed by ACSS1 [PMID 18196, 4065146, 4326157, 10631996, 11150295, 16788062 and 6 more]; ACSS2 [PMID 10631996, 10843999].
- ALDH3A1 catalyses a step that precedes the step catalysed by COMT [PMID 1847521, 2071588, 11306106].
- AOC1 catalyses a step that precedes the step catalysed by ALDH3A1 [PMID 2071588, 8920635, 9653080, 10344773, 11306106, 12072962 and 1 more].
- COMT catalyses a step that precedes the step catalysed by MAOA [PMID 1847521, 3996536, 4398930, 7057187, 8515683, 8920635 and 8 more].
- DBH catalyses a step that precedes the step catalysed by COMT [PMID 567644, 14416204, 17880176]; MAOA [PMID 567644, 8920635, 9653080, 11812236, 14416204, 15035803]; PNMT [PMID 567644, 11900856, 13863458, 14416204].
- DCT catalyses a step that precedes the step catalysed by TYR [PMID 11171088].
- DDC catalyses a step that precedes the step catalysed by AOC1; DBH [PMID 567644, 4091266, 14416204]; MAOA [PMID 1540578, 2590185, 2764901, 4091266, 6408492, 8211186 and 3 more].
- GOT1 catalyses a step that precedes the step catalysed by TAT [PMID 6128088, 7460273, 7999802, 27827456].
- GSTZ1 catalyses a step that precedes the step catalysed by FAH [PMID 1998338, 2195095, 5027618, 8364576, 9396740, 10373324 and 5 more].
- HGD catalyses a step that precedes the step catalysed by GSTZ1 [PMID 8782815, 9396740, 10373324, 10876237, 11327815, 12852784 and 4 more].
- HPD catalyses a step that precedes the step catalysed by HGD [PMID 3037254, 5487549, 8782815, 9728330, 10876237, 10942115 and 8 more].
- MAOA catalyses a step that precedes the step catalysed by ADH1A [PMID 3466164, 8920635, 9653080, 15035803]; ALDH3A1 [PMID 2071588, 3753983, 4156831, 6422947, 8255365, 8920635 and 9 more].
- PNMT catalyses a step that precedes the step catalysed by COMT [PMID 11900856, 13863458, 17880176]; MAOA [PMID 8920635, 9653080, 15035803].
- TAT catalyses a step that precedes the step catalysed by DDC, MIF; GOT1 [PMID 6128088, 7460273, 7999802, 27827456]; HPD [PMID 3037254, 5487549, 6128088, 7999802, 9728330, 10942115 and 7 more].
- TYR catalyses a step that precedes the step catalysed by DBH.
- Each of Coenzyme A, ATP is consumed under control of ACSS1, ACSS2.
- Each of 3,4-dihydroxyphenylethyleneglycol, 3,4-dihydroxymandelic acid, (3,4-dihydroxyphenyl)acetic acid is consumed under control of COMT [PMID 11160877].
- Each of Thuringione, N(2)-[4-(indol-3-yl)butanoyl]-L-glutamine, 3-Methoxytyramine is consumed under control of MAOA.
- acetaldehyde is consumed under control of ALDH1B1 [PMID 18196, 4065146, 7779080, 10631996, 18983992, 18983993 and 3 more]; ALDH2 [PMID 18196, 4065146, 8512495, 8850269, 9273829, 10631996 and 17 more].
- acetic acid is consumed under control of ACSS1; ACSS2 [PMID 10843999].
- 5,6,7,8-tetrahydrobiopterin is consumed under control of DDC.
- water is consumed under control of ALDH1B1, ALDH2, FAH.
- dioxygen is consumed under control of DBH, HGD, HPD.
- S-adenosyl-L-methionine is consumed under control of PNMT.
- tyramine is consumed under control of AOC1, TYR; MAOA [PMID 10647887, 21405131].
- L-dopa is consumed under control of DDC; TYR [PMID 5294951, 23053666].
- L-dopachrome is consumed under control of DCT, TYR.
- NAD(+) is consumed under control of ALDH1B1, ALDH2.
- 4-hydroxyphenylpyruvic acid is consumed under control of HPD, MIF, TAT.
- L-glutamic acid is consumed under control of TAT.
- ethanol is consumed under control of ADH1B [PMID 9982, 270680, 427099, 1755855, 1985938, 4504607 and 12 more]; CAT [PMID 8769411, 10666617, 12872997, 15795063, 15855331, 16091123 and 12 more]; CYP2E1 [PMID 409715, 3675576, 7562599, 8627510, 9028626, 9884161 and 14 more].
- hydrogen peroxide is consumed under control of CAT [PMID 1657986, 1999334, 3755525, 8769411, 10656833, 10666617 and 6 more].
- L-aspartic acid is consumed under control of GOT1.
- L-tyrosine is consumed under control of DDC; TAT [PMID 1973834].
- dopamine is consumed under control of COMT [PMID 11160877]; DBH; MAOA [PMID 26721607].
- (R)-noradrenaline is consumed under control of COMT [PMID 11160877]; MAOA [PMID 10647887, 18361446, 21405131]; PNMT.
- 5,6-dihydroxyindole-2-carboxylic acid is consumed under control of TYR.
- 5,6-dihydroxyindole is consumed under control of TYR [PMID 1429711, 3089298, 7813420, 9758418, 16965273, 17083485 and 2 more].
- 3,4-dihydroxymandelaldehyde is consumed under control of ADH1A [PMID 3466164]; ALDH3A1 [PMID 10424772, 12616643].
- 3-methoxy-4-hydroxyphenylglycolaldehyde is consumed under control of ALDH3A1.
- 3,4-dihydroxyphenylacetaldehyde is consumed under control of HAAO.
- (4-hydroxy-3-methoxyphenyl)acetaldehyde is consumed under control of ALDH3A1 [PMID 6422947, 9732974].
- guaiacol is consumed under control of COMT.
- (R)-adrenaline is consumed under control of COMT [PMID 10064789, 11160877]; MAOA.
- L-ascorbic acid is consumed under control of DBH.
- 4-fumarylacetoacetic acid is consumed under control of FAH.
- 2-oxoglutaric acid is consumed under control of GOT1, TAT.
- homogentisic acid is consumed under control of HGD.
- 4-maleylacetoacetic acid is consumed under control of GSTZ1.
- Each of Coenzyme A, acetic acid, ATP is used to produce acetyl-CoA, adenosine 5'-monophosphate, diphosphate(4-).
- 3,4-dihydroxyphenylethyleneglycol is used to produce Vanylglycol, catechol.
- Each of Thuringione, N(2)-[4-(indol-3-yl)butanoyl]-L-glutamine is used to produce 3-methoxy-4-hydroxyphenylglycolaldehyde, ammonia, hydrogen peroxide.
- acetaldehyde is used to produce acetic acid [PMID 224930, 10631996]; NADH, hydron.
- 5,6,7,8-tetrahydrobiopterin is used to produce 4a-hydroxytetrahydrobiopterin [PMID 2575455, 8101641, 8889590, 9450897, 9642259, 9920892 and 5 more]; dopamine.
- water is used to produce NADH, acetic acid, acetoacetic acid, fumaric acid, hydron.
- dioxygen is used to produce (R)-noradrenaline, 4-maleylacetoacetic acid, carbon dioxide, dehydroascorbic acid, homogentisic acid, water.
- S-adenosyl-L-methionine is used to produce S-adenosyl-L-homocysteine [PMID 1528988, 1594447, 1847521, 1965190, 2001229, 2403362 and 29 more]; (R)-adrenaline.
- tyramine is used to produce (4-hydroxy-3-methoxyphenyl)acetaldehyde, L-dopa, dopamine; ammonia, hydrogen peroxide [PMID 4016087, 17400359, 19588076].
- L-dopa is used to produce 4a-hydroxytetrahydrobiopterin, dopamine; L-dopaquinone [PMID 5294951, 10903891].
- L-dopachrome is used to produce 5,6-dihydroxyindole, 5,6-dihydroxyindole-2-carboxylic acid.
- NAD(+) is used to produce NADH, acetic acid, hydron.
- 4-hydroxyphenylpyruvic acid is used to produce 2-hydroxy-3-(4-hydroxyphenyl)prop-2-enoic acid, 2-oxoglutaric acid, L-tyrosine, carbon dioxide, homogentisic acid.
- L-glutamic acid is used to produce 2-oxoglutaric acid, L-tyrosine.
- ethanol is used to produce acetaldehyde [PMID 9982, 270680, 409715, 427099, 1755855, 1985938 and 20 more].
- hydrogen peroxide is used to produce acetaldehyde [PMID 8769411, 19382904, 19382905].
- L-dopaquinone is used to produce leucodopachrome [PMID 5294951, 16743827, 18435614, 18920770].
- L-aspartic acid is used to produce L-glutamic acid, oxaloacetic acid.
- L-tyrosine is used to produce 4-hydroxyphenylpyruvic acid, L-glutamic acid, tyramine.
- dopamine is used to produce (R)-noradrenaline, 3,4-dihydroxyphenylacetaldehyde, 3-Methoxytyramine, ammonia, catechol, dehydroascorbic acid, hydrogen peroxide, water.
- (R)-noradrenaline is used to produce (R)-adrenaline, 3,4-dihydroxymandelaldehyde, S-adenosyl-L-homocysteine, Thuringione, ammonia, catechol, hydrogen peroxide.
- Each of 5,6-dihydroxyindole-2-carboxylic acid, indole-5,6-quinone is used to produce Melanin.
- 5,6-dihydroxyindole is used to produce indole-5,6-quinone.
- 3,4-dihydroxymandelic acid is used to produce Vanillylmandelic acid, catechol.
- 3,4-dihydroxymandelaldehyde is used to produce 3,4-dihydroxyphenylethyleneglycol [PMID 3466164]; 3,4-dihydroxymandelic acid [PMID 3466164, 10424772, 11790142, 11958479, 12604221, 12616643].
- 3-methoxy-4-hydroxyphenylglycolaldehyde is used to produce Vanillylmandelic acid.
- 3,4-dihydroxyphenylacetaldehyde is used to produce (3,4-dihydroxyphenyl)acetic acid.
- (4-hydroxy-3-methoxyphenyl)acetaldehyde is used to produce 4-hydroxyphenylacetic acid; homovanillic acid [PMID 1898068, 6422947, 9732974, 17379813, 18621017].
- guaiacol is used to produce 3-Methoxytyramine, N(2)-[4-(indol-3-yl)butanoyl]-L-glutamine, Thuringione, Vanillylmandelic acid, Vanylglycol, catechol, homovanillic acid.
- (R)-adrenaline is used to produce 3,4-dihydroxymandelaldehyde, N(2)-[4-(indol-3-yl)butanoyl]-L-glutamine, catechol, hydrogen peroxide, methylamine.
- L-ascorbic acid is used to produce (R)-noradrenaline, dehydroascorbic acid, water.
- 4-fumarylacetoacetic acid is used to produce acetoacetic acid, fumaric acid.
- 2-oxoglutaric acid is used to produce 4-hydroxyphenylpyruvic acid, L-glutamic acid, oxaloacetic acid.
- (3,4-dihydroxyphenyl)acetic acid is used to produce catechol, homovanillic acid.
- homogentisic acid is used to produce 4-maleylacetoacetic acid.
- 4-maleylacetoacetic acid is used to produce 4-fumarylacetoacetic acid.
- leucodopachrome is used to produce L-dopachrome.
- 3-Methoxytyramine is used to produce (4-hydroxy-3-methoxyphenyl)acetaldehyde, ammonia, hydrogen peroxide.
- ACSS1 controls production of acetyl-CoA, diphosphate(4-); adenosine 5'-monophosphate [PMID 4326157, 11150295].
- ACSS2 controls production of acetyl-CoA, diphosphate(4-); adenosine 5'-monophosphate [PMID 10843999, 12623130].
- ADH1A controls production of 3,4-dihydroxyphenylethyleneglycol [PMID 3466164].
- ADH1B controls production of acetaldehyde [PMID 9982, 270680, 427099, 1755855, 1985938, 4504607 and 9 more].
- Each of ALDH1B1, ALDH2 controls production of NADH, acetic acid, hydron.
- ALDH3A1 controls production of 4-hydroxyphenylacetic acid, Vanillylmandelic acid; 3,4-dihydroxymandelic acid [PMID 10424772, 12616643]; homovanillic acid [PMID 6422947, 9732974].
- AOC1 controls production of ammonia [PMID 19764817]; hydrogen peroxide [PMID 2051998, 3111885, 7040832, 8144586, 8920635, 9119395 and 11 more]; (4-hydroxy-3-methoxyphenyl)acetaldehyde.
- CAT controls production of acetaldehyde [PMID 8769411, 10666617, 12872997, 19382904, 19382905].
- COMT controls production of 3-Methoxytyramine, N(2)-[4-(indol-3-yl)butanoyl]-L-glutamine, Thuringione, Vanillylmandelic acid, Vanylglycol, catechol; homovanillic acid [PMID 1847521, 13416264].
- CYP2E1 controls production of acetaldehyde [PMID 409715, 3675576, 8627510, 9028626, 9884161, 10620320 and 3 more].
- DBH controls production of (R)-noradrenaline, dehydroascorbic acid, water.
- DCT controls production of 5,6-dihydroxyindole-2-carboxylic acid.
- DDC controls production of 4a-hydroxytetrahydrobiopterin, dopamine, tyramine.
- FAH controls production of acetoacetic acid, fumaric acid.
- GOT1 controls production of L-glutamic acid, oxaloacetic acid.
- GSTZ1 controls production of 4-fumarylacetoacetic acid.
- HAAO controls production of (3,4-dihydroxyphenyl)acetic acid.
- HGD controls production of 4-maleylacetoacetic acid.
- HPD controls production of carbon dioxide, homogentisic acid.
- MAOA controls production of ammonia [PMID 4398930, 6408492, 8211186, 8515683]; hydrogen peroxide [PMID 2764901, 3996536, 4156831, 4398930, 6408492, 8211186 and 12 more]; methylamine; 3,4-dihydroxymandelaldehyde [PMID 8211186, 8920635, 9653080, 15035803]; 3-methoxy-4-hydroxyphenylglycolaldehyde [PMID 3996536, 8920635, 9653080, 15035803]; 3,4-dihydroxyphenylacetaldehyde [PMID 8920635, 9653080, 11812236, 15035803]; (4-hydroxy-3-methoxyphenyl)acetaldehyde [PMID 10867119].
- MIF controls production of 2-hydroxy-3-(4-hydroxyphenyl)prop-2-enoic acid.
- PNMT controls production of (R)-adrenaline, S-adenosyl-L-homocysteine.
- TAT controls production of 2-oxoglutaric acid, 4-hydroxyphenylpyruvic acid, L-glutamic acid; L-tyrosine [PMID 1973834].
- TYR controls production of L-dopa [PMID 5294951]; L-dopaquinone [PMID 4853153, 5294951, 6766744, 9770375, 11812790, 12028586 and 4 more]; 5,6-dihydroxyindole, Melanin, dopamine, indole-5,6-quinone.
- Coenzyme A reacts with ATP, acetic acid.
- Each of 3,4-dihydroxyphenylethyleneglycol, (R)-noradrenaline, 3,4-dihydroxymandelic acid reacts with guaiacol.
- acetaldehyde reacts with NAD(+), water.
- acetic acid reacts with ATP.
- 5,6,7,8-tetrahydrobiopterin reacts with L-dopa.
- water reacts with 4-fumarylacetoacetic acid, NAD(+).
- dioxygen reacts with 4-hydroxyphenylpyruvic acid, L-ascorbic acid, dopamine, homogentisic acid.
- S-adenosyl-L-methionine reacts with (R)-noradrenaline.
- 4-hydroxyphenylpyruvic acid reacts with L-glutamic acid.
- ethanol reacts with hydrogen peroxide [PMID 8769411, 19382904, 19382905].
- Each of L-aspartic acid, L-tyrosine reacts with 2-oxoglutaric acid.
- dopamine reacts with L-ascorbic acid, guaiacol.
- guaiacol reacts with (3,4-dihydroxyphenyl)acetic acid, (R)-adrenaline.

Genes (25): ACSS1, ACSS2, ADH1A, ADH1B, ALDH1B1, ALDH2, ALDH3A1, AOC1, CAT, COMT, CYP2E1, DBH, DCT, DDC, FAH, GOT1, GSTZ1, HAAO, HGD, HPD, MAOA, MIF, PNMT, TAT, TYR
Small molecules (63): (3,4-dihydroxyphenyl)acetic acid; (4-hydroxy-3-methoxyphenyl)acetaldehyde; (R)-adrenaline; (R)-noradrenaline; 2-hydroxy-3-(4-hydroxyphenyl)prop-2-enoic acid; 2-oxoglutaric acid; 3,4-dihydroxymandelaldehyde; 3,4-dihydroxymandelic acid; 3,4-dihydroxyphenylacetaldehyde; 3,4-dihydroxyphenylethyleneglycol; 3-Methoxytyramine; 3-methoxy-4-hydroxyphenylglycolaldehyde; 4-fumarylacetoacetic acid; 4-hydroxyphenylacetic acid; 4-hydroxyphenylpyruvic acid; 4-maleylacetoacetic acid; 4a-hydroxytetrahydrobiopterin; 5,6,7,8-tetrahydrobiopterin; 5,6-dihydroxyindole; 5,6-dihydroxyindole-2-carboxylic acid; ATP; Coenzyme A; L-ascorbic acid; L-aspartic acid; L-dopa; L-dopachrome; L-dopaquinone; L-glutamic acid; L-tyrosine; Melanin; N(2)-[4-(indol-3-yl)butanoyl]-L-glutamine; NAD(+); NADH; S-adenosyl-L-homocysteine; S-adenosyl-L-methionine; Thuringione; Vanillylmandelic acid; Vanylglycol; acetaldehyde; acetic acid; acetoacetic acid; acetyl-CoA; adenosine 5'-monophosphate; ammonia; carbon dioxide; catechol; dehydroascorbic acid; dioxygen; diphosphate(4-); dopamine; ethanol; fumaric acid; guaiacol; homogentisic acid; homovanillic acid; hydrogen peroxide; hydron; indole-5,6-quinone; leucodopachrome; methylamine; oxaloacetic acid; tyramine; water

Pathway: Disulfiram Action Pathway